Increase, Malformations leads to Increased Mortality
Key event relationship 3461, AOP-Wiki
Upstream event: Increase, Malformations
Downstream event: Increased Mortality

Part of:
- DBDPE-induced inhibition of mitochondrial complex Ⅰ leading to population decline via neurotoxicity and metabotoxicity. (AOP 564)